Pathway figure: Oxidative stress induced senescence pathway
Paper: Oxidative Stress in Genetic Cataract Formation. James Fielding Hejtmancik, et al. Antioxidants (Basel). 2024 Nov;13(11). PMC11591473, F6
Possible Homo sapiens genes, matched automatically to the figure's text: IFNB1, TXN, MINK1, MAP2K4, MAP2K6, MAP2K3, MAP2K7, MAPKAPK2, MAPKAPK3, JUN, TP53, KDM6B, EED, E2F1, EZH2, SUZ12, MDM2

Caption: Schematic diagram of the oxidative stress induced senescence pathway. Location within the cell is shown for cytoplasmic and nuclear proteins. Genes associated with age-related cataracts are shaded gray and stresses are shaded yellow
